Organism: Pseudomonas aeruginosa PAO1
Source: Abasy Atlas

Activated targets (62):
- plcB (PA0026), phospholipase C, PlcB: strong evidence
- hvn (PA1914), hypothetical protein: strong evidence
- PA2588, transcriptional regulator: strong evidence
- kynU (PA2080), kynureninase KynU: strong evidence
- inh (PA1250), alkaline proteinase inhibitor AprI: strong evidence
- pvdS (PA2426), extracytoplasmic-function sigma-70 factor: strong evidence
- nuh (PA0143), nonspecific ribonucleoside hydrolase: strong evidence
- rhlB (PA3478), rhamnosyltransferase subunit B: strong evidence
- flp (PA4306), type IVb pilin Flp: strong evidence
- aprE (PA1247), alkaline protease secretion protein AprE: strong evidence
- aprD (PA1246), alkaline protease secretion protein AprD: strong evidence
- phzD1 (PA4213), phenazine biosynthesis protein PhzD: strong evidence
- aprF (PA1248), alkaline protease secretion outer membrane protein AprF: strong evidence
- aprA (PA1249), alkaline metalloproteinase: strong evidence
- xcpQ (PA3105), general secretion pathway protein D: strong evidence
- xcpP (PA3104), secretion protein XcpP: strong evidence
- phzB1 (PA4211), phenazine biosynthesis protein: strong evidence
- rhlA (PA3479), rhamnosyltransferase subunit A: strong evidence
- pqsD (PA0999), 3-oxoacyl-ACP synthase: strong evidence
- pqsE (PA1000), quinolone signal response protein: strong evidence
- acpP1 (PA2966), acyl carrier protein: strong evidence
- pqsA (PA0996), coenzyme A ligase: strong evidence
- pqsB (PA0997), PqsB protein: strong evidence
- pqsC (PA0998), PqsC protein: strong evidence
- hcnA (PA2193), hydrogen cyanide synthase HcnA: strong evidence
- hcnC (PA2195), hydrogen cyanide synthase HcnC: strong evidence
- hcnB (PA2194), hydrogen cyanide synthase HcnB: strong evidence
- pqsH (PA2587), FAD-dependent monooxygenase: strong evidence
- aprX (PA1245), hypothetical protein: strong evidence
- phzM (PA4209), phenazine-specific methyltransferase: strong evidence
- pslK (PA2241), protein PslL: strong evidence
- rhlG (PA3387), beta-ketoacyl reductase: strong evidence
- pslI (PA2239), protein PslI: strong evidence
- pslH (PA2238), protein PslH: strong evidence
- phnC2 (PA3384), phosphonate ABC transporter ATP-binding protein: strong evidence
- pslL (PA2242), hypothetical protein: strong evidence
- pslC (PA2233), protein PslC: strong evidence
- pslB (PA2232), protein PslB: strong evidence
- pslA (PA2231), protein PslA: strong evidence
- rpoS (PA3622), RNA polymerase sigma factor RpoS: strong evidence
- pslF (PA2236), protein PslF: strong evidence
- pslE (PA2235), protein PslE: strong evidence
- pslD (PA2234), protein PslD: strong evidence
- phzA1 (PA4210), phenazine biosynthesis protein: strong evidence
- lasB (PA3724), elastase LasB: strong evidence
- rhlR (PA3477), transcriptional regulator RhlR: strong evidence
- lasI (PA1432), autoinducer synthesis protein LasI: strong evidence
- pslG (PA2237), protein PslG: strong evidence
- rhlI (PA3476), autoinducer synthesis protein RhlI: strong evidence
- lpdV (PA2250), dihydrolipoamide dehydrogenase: strong evidence
- rsaL (PA1431), regulatory protein RsaL: strong evidence
- pslJ (PA2240), protein PslJ: strong evidence
- mexR (PA0424), multidrug resistance operon repressor MexR: strong evidence
- bphP (PA4117), phytochrome BphP: strong evidence
- phzC1 (PA4212), phenazine biosynthesis protein PhzC: strong evidence
- phzF1 (PA1904), phenazine biosynthesis protein: strong evidence
- mvfR (PA1003), transcriptional regulator MvfR: strong evidence
- clpP1 (PA1801), ATP-dependent Clp protease proteolytic subunit: strong evidence
- vqsR (PA2591), transcriptional regulator: strong evidence
- bphO (PA4116), heme oxygenase BphO: strong evidence
- tpbA (PA3885), protein tyrosine phosphatase TpbA: strong evidence
- kynB (PA2081), kynurenine formamidase, KynB: strong evidence

Repressed targets (1):
- PA3535.1, serine protease: strong evidence

Targets with no stated sign (10):
- aroQ (PA5184), chorismate mutase: strong evidence
- PA4677, hypothetical protein: strong evidence
- PA1159, cold-shock protein: strong evidence
- amrZ (PA3385), alginate and motility regulator Z: strong evidence
- PA3535, serine protease: strong evidence
- lap (PA2939), aminopeptidase: strong evidence
- PA5232, hypothetical protein: strong evidence
- clpP2 (PA3326), ATP-dependent Clp protease proteolytic subunit: strong evidence
- PA1656, hypothetical protein: strong evidence
- PA0028, hypothetical protein: strong evidence

Regulon: lasR regulon
Regulator gene: PA1430, transcriptional regulator LasR
